Organism: Aspergillus aculeatus

Sub-pathway: 2-dehydro-3-deoxy-D-gluconate from pectin
Step 1 of 5: Pectinesterase, gene pme1, UniProt Q12535, EC 3.1.1.11
  [(1->4)-alpha-D-galacturonosyl methyl ester](n) + n H2O = [(1->4)-alpha-D-galacturonosyl](n) + n methanol + n H(+) [RHEA:22380]
  Location: Secreted
  Function: Involved in maceration and soft-rotting of plant tissue.

Pathway: pectin degradation (glycan metabolism) in Aspergillus aculeatus.
